Source: MetaCyc pathway diagram

Processes:
1. deacetylcephalosporin-C + carbamoyl phosphate => phosphate + O-carbamoyl-deacetylcephalosporin C
   catalysed by: CmcH (needs or is activated by Mn2+, Mg2+, ATP) (inhibited by ammonium sulfate, sodium chloride, diphosphate)
2. A + H2O + O-carbamoyl-deacetylcephalosporin C => 7-α-hydroxy-O-carbamoyl-deacetylcephalosporin C + A(H2)
   catalysed by: CmcI
3. SAM + 7-α-hydroxy-O-carbamoyl-deacetylcephalosporin C => H+ + SAH + cephamycin C
   catalysed by: 7-α-hydroxy-O-carbamoyl-deacetylcephalosporin C methyl transferase

Pathway name: cephamycin C biosynthesis

Identifier: PWY-5633
